An enzyme

## Reaction
- acetyl-CoA + alpha-L-Rha-(1->2)-alpha-D-Man-(1->2)-alpha-D-Man-(1->3)-alpha-D-Gal-PP-Und = CoA + 2-O-acetyl-alpha-L-Rha-(1->2)-alpha-D-Man-(1->2)-alpha-D-Man-(1->3)-alpha-D-Gal-PP-Und

## Reactions in KEGG
- Acetyl-CoA + G13154 <=> CoA + G13155 (R12738)

## Substrates
- acetyl-CoA; alpha-L-Rha-(1->2)-alpha-D-Man-(1->2)-alpha-D-Man-(1->3)-alpha-D-Gal-PP-Und

## Products
- CoA; 2-O-acetyl-alpha-L-Rha-(1->2)-alpha-D-Man-(1->2)-alpha-D-Man-(1->3)-alpha-D-Gal-PP-Und

The enzyme described above: alpha-L-Rha-(1->2)-alpha-D-Man-(1->2)-alpha-D-Man-(1->3)-alpha-D-Gal-PP-Und 2IV-O-acetyltransferase
EC 2.3.1.303
Class: Transferases > Acyltransferases > Transferring groups other than aminoacyl groups
Systematic name: acetyl-CoA:alpha-L-rhamnopyranosyl-(1->2)-alpha-D-mannopyranosyl-(1->2)-alpha-D-mannopyranosyl-(1->3)-alpha-D-galactopyranosyl-diphospho-ditrans,octacis-undecaprenol 2IV-O-acetyltransferase
Also called: rfbL (gene name); wbaL (gene name)

## Comment
- The enzyme, present in Salmonella strains that belong to group C2, participates in the biosynthesis of the repeat unit of O antigens produced by these strains.

## Orthologs
- O-antigen biosynthesis O-acetyltransferase (rfbL, wbaL, K25194)

## History
- EC 2.3.1.303 created 2021

## References
- Brown PK et al. Molecular analysis of the rfb gene cluster of Salmonella serovar muenchen (strain M67): the genetic basis of the polymorphism between groups C2 and B. Mol Microbiol 6:1385-94 (1992) PMID:1379320
- Liu D et al. Transferases of O-antigen biosynthesis in Salmonella enterica: dideoxyhexosyltransferases of groups B and C2 and acetyltransferase of group C2. J Bacteriol 177:4084-8 (1995) PMID:7541787
- Zhao X et al. Two Novel Salmonella Bivalent Vaccines Confer Dual Protection against Two Salmonella Serovars in Mice. Front Cell Infect Microbiol 7:391 (2017) PMID:28929089
